# molybdopterin biosynthesis protein A (Molybdenum cofactor biosynthesis protein A, moaA, UniProt P30745)

Organism: Escherichia coli K-12
EC: 4.1.99.18

## Reactions catalysed
Guanosine triphosphate => Cyclic pyranopterin monophosphate + Pyrophosphate

## Function
Involved in catalytic activity. Together with moaC, is involved in the conversion of a guanosine derivative (5'-GTP) into molybdopterin precursor Z.